A compound

## Properties
- Formula: C22H21Cl2IN4O
- Exact mass: 554.0137
- Mol weight: 555.2388

Name of this compound: AM251
KEGG compound C20220
Also called: AM 251; AM-251

## Cross-references
- CAS: 183232-66-8
- PubChem: 163311963
- ChEBI: 90724
